CDC42EP5 (CDC42 effector protein (Rho GTPase binding) 5)
Signalling relations curated in SPIKE. Organism: Homo sapiens.

Member of: BORG (family)